HTR1A (5-hydroxytryptamine receptor 1A)
Homo sapiens, PhosphoSitePlus regulatory sites

Protein type: GPCR, family 1; Membrane protein, integral; Membrane protein, multi-pass; Receptor, GPCR
UniProt: P08908

Modified sites with a known effect (1):
- T314 phosphorylation: LPSEAGPtPCAPASF | domain 7tm_1 | function: protein degradation; intracellular localization | process: signaling pathway regulation | note: 5-HT signaling | PMID 30712943
